Menaquinone biosynthesis in Legionella pneumophila (strain Corby)

Class: Quinol/quinone metabolism

Sub-pathway: menaquinol from 1,4-dihydroxy-2-naphthoate
Step 2 of 2: Ubiquinone/menaquinone biosynthesis C-methyltransferase UbiE, gene ubiE (LPC_3203), UniProt A5II90, EC 2.1.1.163, 2.1.1.201
  a 2-demethylmenaquinol + S-adenosyl-L-methionine = a menaquinol + S-adenosyl-L-homocysteine + H(+) [RHEA:42640]
  a 2-methoxy-6-(all-trans-polyprenyl)benzene-1,4-diol + S-adenosyl-L-methionine = a 5-methoxy-2-methyl-3-(all-trans-polyprenyl)benzene-1,4-diol + S-adenosyl-L-homocysteine + H(+) [RHEA:28286]
  Function: Methyltransferase required for the conversion of demethylmenaquinol (DMKH2) to menaquinol (MKH2) and the conversion of 2-polyprenyl-6-methoxy-1,4-benzoquinol (DDMQH2) to 2-polyprenyl-3-methyl-6-methoxy-1,4-benzoquinol (DMQH2).
  Evidence for the pathway: by sequence model
